Organism: Arabidopsis thaliana
Source: AGRIS AtRegNet

Activated targets (1):
- NYE1 (AT4G22920), non-yellowing 1: direct, PMID 4261840

Repressed targets (1):
- GLK2 (AT5G44190), GOLDEN2-like 2: direct, PMID 4261840

Regulon: PIL6 regulon
Regulator gene: AT3G59060, phytochrome interacting factor 3-like 6
